alpha-aminoadipate (cpd29948) in ModelSEED biochemistry

Formed in:
- H2O + NAD + Allysine <=> NADH + H+ + alpha-aminoadipate (rxn33800, EC 1.2.1.31)
Consumed in:
- 2-Oxoglutarate + alpha-aminoadipate <=> L-Glutamate + 2-Oxoadipate (rxn33144, EC 2.6.1.39)